Type: protein
Organism: Homo sapiens

Targets:
[this protein] down-regulates the activity of FOXO (protein family) by phosphorylation at Thr32, Ser253. PMID 11154281
[this protein] down-regulates the activity of FOXO3 by phosphorylation at Thr32, Ser253. PMID 11154281

Regulator: SGK2
Identifier: Q9HBY8
Protein name: Serine/threonine-protein kinase Sgk2